# ABCC8
Organism: Homo sapiens
Identifier: Q09428
Protein name: ATP-binding cassette sub-family C member 8

Regulation collected from pathway and interaction resources:
PRKACA (cAMP-dependent protein kinase catalytic subunit alpha) inhibits ABCC8 [KEGG, PhosphoSite; PMID 11749379]
RAPGEF4 (Rap guanine nucleotide exchange factor 4) activates (majority of sources) or inhibits ABCC8 [KEGG, SIGNOR; PMID 21478675]
Signalling regulators without a cited paper, each activates ABCC8: FOXA2 [Wang]
Signalling regulators without a cited paper, each inhibits ABCC8: RAPGEF3 [KEGG]
FOXA2 (Hepatocyte nuclear factor 3-beta) induces transcription of ABCC8 [GEREDB, Pavlidis2021; PMID 11875061, 15314688]
SP1 (Transcription factor Sp1) induces transcription of ABCC8 [ExTRI, GEREDB, TFactS; PMID 10373428, 22086197]
AR (Androgen receptor) regulates transcription of ABCC8 [HTRIdb; PMID 20610535]
Phosphorylation at Ser1571 by PRKACA [KEA; PMID 11749379]
Binding partners, no direction known: KCNJ11 [HINT, HPRD, MPPI; PMID 10093054, 19805355, 29286281, 34815345, 7502040]

Intercellular roles and location: intracellular, plasma membrane, receptor, transmembrane, transporter
SIGNOR pathways: GLP-1 and GIP receptor signaling in PDAC